Two KEGG pathways from the aye-aye data
Galaxy tools to study genome diversity. Oscar C Bedoya-Reina, et al. Gigascience. 2013;2:17-17. PMC3877877, F3

Two KEGG pathways from the aye-aye data. A) KEGG pathway diagram showing the genes with coding mutations involved in the extracellular matrix-receptor interaction pathway. Eleven genes with SNPs in the top 5% by LSBL score in the West aye-aye population appear in this pathway, including three with non-synonymous mutations (LAMC2, HSPG2, and LAMA3). These genes are grouped in 5 different functional units distributed along the pathway (i.e., collagen, laminin, tenascin, perlecan, and SV2, all shown in red). B) KEGG pathway diagram for the Glycosylphosphatidylinositol-anchor biosynthesis pathway showing the central role of the PIG-N gene for GPI-anchor synthesis.
